Organism: Staphylococcus aureus (strain USA300 / TCH1516)

Sub-pathway: (R)-pantoate from 3-methyl-2-oxobutanoate
Step 1 of 2: 3-methyl-2-oxobutanoate hydroxymethyltransferase, gene panB (USA300HOU_2593), UniProt A8Z3J9, EC 2.1.2.11
  (6R)-5,10-methylene-5,6,7,8-tetrahydrofolate + 3-methyl-2-oxobutanoate + H2O = 2-dehydropantoate + (6S)-5,6,7,8-tetrahydrofolate [RHEA:11824]
  Cofactors: Mg(2+)
  Location: Cytoplasm
  Evidence for the pathway: by sequence model

Sub-pathway: (R)-pantothenate from (R)-pantoate and beta-alanine
Step 1 of 1: Pantothenate synthetase, gene panC (USA300HOU_2592), UniProt A8Z3J8, EC 6.3.2.1
  (R)-pantoate + beta-alanine + ATP = (R)-pantothenate + AMP + diphosphate + H(+) [RHEA:10912]
  Location: Cytoplasm
  Evidence for the pathway: by sequence model

Pathway: (R)-pantothenate biosynthesis (cofactor biosynthesis) in Staphylococcus aureus (strain USA300 / TCH1516).
